Glycerophospholipid metabolism in Salmonella gallinarum (strain 287/91 / NCTC 13346)

Class: Membrane lipid metabolism

Member: Glycerol-3-phosphate dehydrogenase [NAD(P)+], gene gpsA (SG3731), UniProt B5RGH8, EC 1.1.1.94
  dihydroxyacetone phosphate + NADH + H(+) => sn-glycerol 3-phosphate + NAD(+) [RHEA:11092]
  dihydroxyacetone phosphate + NADPH + H(+) => sn-glycerol 3-phosphate + NADP(+) [RHEA:11096]
  Location: Cytoplasm
  Function: Catalyzes the reduction of the glycolytic intermediate dihydroxyacetone phosphate (DHAP) to sn-glycerol 3-phosphate (G3P), the key precursor for phospholipid synthesis.
  Evidence for the pathway: by sequence model
